# Phencyclidine hydrochloride (USAN)
KEGG drug D05453
Also called: PCP

Properties
* Formula: C17H25N. HCl
* Exact mass: 279.1754
* Mol weight: 279.85

Efficacy
* Anesthetic

Pathways of the targets
* Neuroactive ligand-receptor interaction (hsa04080)
* Glutamatergic synapse (hsa04724)

Interactions
* Drug interaction

Class
* Neuropsychiatric agent
* DG01498  NMDA receptor antagonist

Classification
* Drug groups > Neuropsychiatric agent > DG01498  NMDA receptor antagonist
* Target-based classification of drugs > Ion channels > Ligand-gated ion channels > Glutamate (ionotropic), NMDA > GRIN (NMDAR)

Cross-references
* CAS: 956-90-1
* PubChem: 47207122
* LigandBox: D05453
* J-GLOBAL: J281.186C
